Social Isolation, Loneliness and Generalized Anxiety: Implications and Associations during the COVID-19 Quarantine
Social Isolation, Loneliness and Generalized Anxiety: Implications and Associations during the COVID-19 Quarantine. Linas Wilkialis, et al. Brain Sci. 2021 Dec;11(12):1620. PMC8699379, F1

General proposed pathway influenced by various factors. Physiological concepts are applied to formulate the pathway. The proposed mechanism where the COVID-19 pandemic has caused quarantine response: social isolation conditions have a number of health issues associated with stress (highlighted in blue). Loneliness may be induced by social isolation, or make an existing loneliness condition worse, and is also associated with stress (highlighted in blue). Pre-pandemic factors also play a role (highlighted in brown). The resulting stress is associated with a cascade of events (highlighted in purple), ending with a link to generalized anxiety.
